Subunit: DPP9
Organism: Homo sapiens

Complexes listed under this subunit:
- DPP9 x2, CARD8 x2 [PDB; PDB:7jn7, PDB:7jkq]
- DPP9 x4 [PDB; PDB:9god, PDB:7zxs, PDB:7a3f, PDB:7svl, PDB:6qzv, PDB:9goc, PDB:6eoq, PDB:6eor]